Impaired coordination and movement leads to Decrease, Population growth rate
Key event relationship 2015, AOP-Wiki
Upstream event: Impaired coordination and movement
Downstream event: Decrease, Population growth rate

Part of:
- Acetylcholinesterase Inhibition leading to Acute Mortality via Impaired Coordination & Movement​ (AOP 312)